MNXR169247: reaction in the MetaNetX namespace

Reaction: [protein-PII]-L-tyrosine + UMP = [protein-PII]-uridylyl-L-tyrosine + H2O
Not balanced or not checked.
Compounds:
- [protein-PII]-L-tyrosine (MNXM1090427; rheaG:12147)
- UMP (MNXM1104823; chebi:57865), C9H11N2O9P, charge -2, SMILES O=C1C=CN([C@@H]2O[C@H](COP(=O)([O-])[O-])[C@@H](O)[C@H]2O)C(=O)N1
- [protein-PII]-uridylyl-L-tyrosine (MNXM1090428; rheaG:12148)
- H2O (WATER; mnx:WATER), H2O, charge 0, SMILES [H]O[H]

The same reaction in each source database:
- Rhea 48600: [protein-PII]-uridylyl-L-tyrosine + H2O = [protein-PII]-L-tyrosine + UMP + H(+)
